Neuraminidase (gene NA, UniProt Q2LFV4, HMDBP14372)

Organism: Influenza A virus (A/goose/Guangxi/345/2005(H5N1))
EC: 3.2.1.18
Specific function: Catalyzes the removal of terminal sialic acid residues from viral and cellular glycoconjugates. Cleaves off the terminal sialic acids on the glycosylated HA during virus budding to facilitate virus release. Additionally helps virus spread through the circulation by further removing sialic acids from the cell surface. These cleavages prevent self-aggregation and ensure the efficient spread of the progeny virus from cell to cell. Otherwise, infection would be limited to one round of replication. Described as a receptor-destroying enzyme because it cleaves a terminal sialic acid from the cellular receptors. May facilitate viral invasion of the upper airways by cleaving the sialic acid moieties on the mucin of the airway epithelial cells. Likely to plays a role in the budding process through its association with lipid rafts during intracellular transport. May additionally display a raft-association independent effect on budding. Plays a role in the determination of host range restriction on replication and virulence. Sialidase activity in late endosome/lysosome traffic seems to enhance virus replication.
Domains: Neur (PF00064)

Gene Ontology
Biological process: viral budding from plasma membrane; carbohydrate metabolic process
Cellular component: virion membrane; host cell plasma membrane; integral to membrane
Molecular function: exo-alpha-(2->8)-sialidase activity; exo-alpha-(2->6)-sialidase activity; exo-alpha-(2->3)-sialidase activity; metal ion binding

References
PMID 17075062